RHEA:10692: pyrroloquinoline-quinone synthase

Enzyme classification: EC 1.3.3.11, pyrroloquinoline-quinone synthase
Equation: 6-(2-amino-2-carboxyethyl)-7,8-dioxo-1,2,3,4,7,8-hexahydroquinoline-2,4-dicarboxylate + 3 O2 = pyrroloquinoline quinone + 2 H2O2 + 2 H2O + H(+)
Left side:
- 6-(2-amino-2-carboxyethyl)-7,8-dioxo-1,2,3,4,7,8-hexahydroquinoline-2,4-dicarboxylate [6-(2-azaniumyl-2-carboxylatoethyl)-7,8-dioxo-1,2,3,4,7,8-hexahydroquinoline-2,4-dicarboxylate]: CHEBI:58778; formula C14H12N2O8, charge -2; SMILES [NH3+]C(CC1=CC2=C(NC(C(=O)[O-])CC2C(=O)[O-])C(=O)C1=O)C(=O)[O-]
- 3 x O2 [dioxygen]: CHEBI:15379; formula O2, charge 0; SMILES O=O
Right side:
- pyrroloquinoline quinone [pyrroloquinoline quinone(3−)]: CHEBI:58442; formula C14H3N2O8, charge -3; SMILES O=C([O-])c1cc(C(=O)[O-])c2c(n1)C(=O)C(=O)c1cc(C(=O)[O-])[nH]c1-2
- H(+) [hydron]: CHEBI:15378; formula H, charge 1; SMILES [H+]
- 2 x H2O2 [hydrogen peroxide]: CHEBI:16240; formula H2O2, charge 0; SMILES OO
- 2 x H2O [water]: CHEBI:15377; formula H2O, charge 0; SMILES O
Reaction SMILES (left to right): [NH3+]C(CC1=CC2=C(NC(C(=O)[O-])CC2C(=O)[O-])C(=O)C1=O)C(=O)[O-].O=O.O=O.O=O>>O=C([O-])C1=CC2=C(N1)C1=C(\N=C(C(=O)[O-])\C=C/1C(=O)[O-])C(=O)C2=O.[H]OO[H].[H]OO[H].[H]O[H].[H]O[H].[H+]
Status: approved, chemically balanced.
Gene Ontology function: GO:0033732 pyrroloquinoline-quinone synthase activity
Cross-references: MetaCyc RXN-11181; KEGG R07353

Enzymes curated in Swiss-Prot (50 proteins, 50 organisms):
- Acidiphilium cryptum (strain JF-5): pqqC, Pyrroloquinoline-quinone synthase (A5FUM6; by sequence model)
- Acinetobacter baumannii (strain AB0057): pqqC, Pyrroloquinoline-quinone synthase (B7I6M6; by sequence model)
- Acinetobacter baumannii (strain AB307-0294): pqqC, Pyrroloquinoline-quinone synthase (B7H2Y2; by sequence model)
- Acinetobacter baumannii (strain ACICU): pqqC, Pyrroloquinoline-quinone synthase (B2I0I3; by sequence model)
- Acinetobacter baumannii (strain AYE): pqqC, Pyrroloquinoline-quinone synthase (B0V496; by sequence model)
- Acinetobacter baumannii (strain SDF): pqqC, Pyrroloquinoline-quinone synthase (B0VQD5; by sequence model)
- Acinetobacter baylyi (strain ATCC 33305 / BD413 / ADP1): pqqC, Pyrroloquinoline-quinone synthase (Q6F9J1; by sequence model)
- Acinetobacter calcoaceticus: pqqC, Pyrroloquinoline-quinone synthase (P07780)
- Azotobacter vinelandii (strain DJ / ATCC BAA-1303): pqqC, Pyrroloquinoline-quinone synthase (C1DEW7; by sequence model)
- Bradyrhizobium diazoefficiens (strain JCM 10833 / BCRC 13528 / IAM 13628 / NBRC 14792 / USDA 110): pqqC, Pyrroloquinoline-quinone synthase (Q89FG3; by sequence model)
- Bradyrhizobium sp. (strain ORS 278): pqqC, Pyrroloquinoline-quinone synthase (A4YZY5; by sequence model)
- Cereibacter sphaeroides (strain ATCC 17023 / DSM 158 / JCM 6121 / CCUG 31486 / LMG 2827 / NBRC 12203 / NCIMB 8253 / ATH 2.4.1.) (Rhodobacter sphaeroides): pqqC, Pyrroloquinoline-quinone synthase (Q3IZR5; by sequence model)
- Cereibacter sphaeroides (strain ATCC 17025 / ATH 2.4.3) (Rhodobacter sphaeroides): pqqC, Pyrroloquinoline-quinone synthase (A4WPI0; by sequence model)
- Cereibacter sphaeroides (strain ATCC 17029 / ATH 2.4.9) (Rhodobacter sphaeroides): pqqC, Pyrroloquinoline-quinone synthase (A3PMI4; by sequence model)
- Cereibacter sphaeroides (strain KD131 / KCTC 12085) (Rhodobacter sphaeroides): pqqC, Pyrroloquinoline-quinone synthase (B9KMC3; by sequence model)
- Cronobacter sakazakii (strain ATCC BAA-894) (Enterobacter sakazakii): pqqC, Pyrroloquinoline-quinone synthase (A7MN58; by sequence model)
- Ectopseudomonas mendocina (strain ymp) (Pseudomonas mendocina): pqqC, Pyrroloquinoline-quinone synthase (A4XTR2; by sequence model)
- Erwinia tasmaniensis (strain DSM 17950 / CFBP 7177 / CIP 109463 / NCPPB 4357 / Et1/99): pqqC, Pyrroloquinoline-quinone synthase (B2VL12; by sequence model)
- Gluconobacter oxydans (strain 621H) (Gluconobacter suboxydans): pqqC, Pyrroloquinoline-quinone synthase (Q9L3B2; by sequence model)
- Granulibacter bethesdensis (strain ATCC BAA-1260 / CGDNIH1): pqqC, Pyrroloquinoline-quinone synthase (Q0BQS6; by sequence model)
- Klebsiella pneumoniae: pqqC, Pyrroloquinoline-quinone synthase (P27505)
- Klebsiella pneumoniae subsp. pneumoniae (strain ATCC 700721 / MGH 78578): pqqC, Pyrroloquinoline-quinone synthase (A6T9H1; by sequence model)
- Klebsiella variicola (strain 342) (Klebsiella pneumoniae): pqqC, Pyrroloquinoline-quinone synthase (B5XX60; by sequence model)
- Methylobacillus flagellatus: pqqC, Pyrroloquinoline-quinone synthase (Q50438)
- Methylorubrum extorquens (strain ATCC 14718 / DSM 1338 / JCM 2805 / NCIMB 9133 / AM1) (Methylobacterium extorquens): pqqCD, Bifunctional coenzyme PQQ synthesis protein C/D (Q49150)
- Pseudomonas aeruginosa (strain ATCC 15692 / DSM 22644 / CIP 104116 / JCM 14847 / LMG 12228 / 1C / PRS 101 / PAO1): pqqC, Pyrroloquinoline-quinone synthase (Q9I2C2; by sequence model)
- Pseudomonas aeruginosa (strain LESB58): pqqC, Pyrroloquinoline-quinone synthase (B7VAB8; by sequence model)
- Pseudomonas aeruginosa (strain UCBPP-PA14): pqqC, Pyrroloquinoline-quinone synthase (Q02LD4; by sequence model)
- Pseudomonas entomophila (strain DSM 28517 / CCUG 61470 / CECT 7985 / L48): pqqC, Pyrroloquinoline-quinone synthase (Q1IG47; by sequence model)
- Pseudomonas protegens (strain DSM 19095 / LMG 27888 / CFBP 6595 / CHA0): pqqC, Pyrroloquinoline-quinone synthase (P55173)
- Pseudomonas putida (strain ATCC 47054 / DSM 6125 / CFBP 8728 / NCIMB 11950 / KT2440): pqqC, Pyrroloquinoline-quinone synthase (Q88QV6; by sequence model)
- Pseudomonas putida (strain ATCC 700007 / DSM 6899 / JCM 31910 / BCRC 17059 / LMG 24140 / F1): pqqC, Pyrroloquinoline-quinone synthase (A5VXG6; by sequence model)
- Pseudomonas putida (strain GB-1): pqqC, Pyrroloquinoline-quinone synthase (B0KJ68; by sequence model)
- Pseudomonas putida (strain W619): pqqC, Pyrroloquinoline-quinone synthase (B1JDZ8; by sequence model)
- Pseudomonas savastanoi pv. phaseolicola (strain 1448A / Race 6) (Pseudomonas syringae pv. phaseolicola (strain 1448A / Race 6)): pqqC, Pyrroloquinoline-quinone synthase (Q48CT5; by sequence model)
- Pseudomonas syringae pv. syringae (strain B728a): pqqC, Pyrroloquinoline-quinone synthase (Q4ZMC3; by sequence model)
- Pseudomonas syringae pv. tomato (strain ATCC BAA-871 / DC3000): pqqC, Pyrroloquinoline-quinone synthase (Q88A82; by sequence model)
- Rhizobium meliloti (strain 1021) (Ensifer meliloti) (Sinorhizobium meliloti): pqqC, Pyrroloquinoline-quinone synthase (Q9EXV0; by sequence model)
- Rhizobium rhizogenes (strain K84 / ATCC BAA-868) (Agrobacterium radiobacter): pqqC, Pyrroloquinoline-quinone synthase (B9JJ30; by sequence model)
- Rhodopseudomonas palustris (strain ATCC BAA-98 / CGA009): pqqC, Pyrroloquinoline-quinone synthase (Q6N8F5; by sequence model)
- Rhodopseudomonas palustris (strain TIE-1): pqqC, Pyrroloquinoline-quinone synthase (B3QBT0; by sequence model)
- Ruegeria pomeroyi (strain ATCC 700808 / DSM 15171 / DSS-3) (Silicibacter pomeroyi): pqqC, Pyrroloquinoline-quinone synthase (Q5LTB2; by sequence model)
- Xanthomonas campestris pv. campestris (strain 8004): pqqC, Pyrroloquinoline-quinone synthase (Q4UXI2; by sequence model)
- Xanthomonas campestris pv. campestris (strain ATCC 33913 / DSM 3586 / NCPPB 528 / LMG 568 / P 25): pqqC, Pyrroloquinoline-quinone synthase (Q8P6M9; by sequence model)
- Xanthomonas campestris pv. campestris (strain B100): pqqC, Pyrroloquinoline-quinone synthase (B0RQ27; by sequence model)
- Xanthomonas citri pv. citri (strain 306): pqqC, Pyrroloquinoline-quinone synthase (Q8PHY3; by sequence model)
- Xanthomonas euvesicatoria pv. vesicatoria (strain 85-10) (Xanthomonas campestris pv. vesicatoria): pqqC, Pyrroloquinoline-quinone synthase (Q3BQI6; by sequence model)
- Xanthomonas oryzae pv. oryzae (strain KACC10331 / KXO85): pqqC, Pyrroloquinoline-quinone synthase (Q5H233; by sequence model)
- Xanthomonas oryzae pv. oryzae (strain MAFF 311018): pqqC, Pyrroloquinoline-quinone synthase (Q2P4Y7; by sequence model)
- Xanthomonas oryzae pv. oryzae (strain PXO99A): pqqC, Pyrroloquinoline-quinone synthase (B2SSW1; by sequence model)

Literature: PMID:15113189, PMID:15148379
